Organism: Homo sapiens

Ligands in cell-cell communication lists:
- PTPRG (Receptor-type tyrosine-protein phosphatase gamma): listed by ConnectomeDB2025; most lists have ligand and receptor the other way round; inferred from the human pair; PMID 20133774

Receptor: CNTN6
Protein name: Contactin-6